MNXR181892: aldehyde dehydrogenase [NAD(P)+]

Reaction: NADH + all-cis-8,11,14,17-icosatetraenoic acid = neoabietadienal + NAD(+) + H2O
Not balanced or not checked.
EC numbers: 1.2.1.5 (aldehyde dehydrogenase [NAD(P)(+)])

The same reaction in each source database:
- ModelSEED rxn36581 (aldehyde dehydrogenase [NAD(P)+]; ALDEHYDE-DEHYDROGENASE-NADORNOP+-RXN.c.metaexp.CPD-8121_CPD-8711_NAD_NADH; ALDH; aldehyde:NAD(P)+ oxidoreductase): H2O + NAD + neoabietadienal = NADH + eicosatetraenoate
